# SUPT3H (SPT3 homolog, SAGA and STAGA complex component)

Organism: Homo sapiens
Source: CollecTRI
Content: signed transcription factor to target gene interactions collected from curated and text-mined resources

Activated targets (1):
- NEDD4L (NEDD4 like E3 ubiquitin protein ligase): TRRUST; PMID 8649367
